AMP biosynthesis via de novo pathway in Drosophila grimshawi (Hawaiian fruit fly) (Idiomyia grimshawi)

Class: Purine metabolism

Sub-pathway: AMP from IMP
Step 1 of 2: Adenylosuccinate synthetase, gene GH15927, UniProt B4JUE4, EC 6.3.4.4
  IMP + L-aspartate + GTP = N(6)-(1,2-dicarboxyethyl)-AMP + GDP + phosphate + 2 H(+) [RHEA:15753]
  Cofactors: Mg(2+)
  Location: Cytoplasm
  Function: Plays an important role in the de novo pathway and in the salvage pathway of purine nucleotide biosynthesis. Catalyzes the first committed step in the biosynthesis of AMP from IMP (By similarity).
  Evidence for the pathway: by sequence model
